ABCD3 (Homo sapiens): relations recorded in Recon X
Pathway Commons derived these pairs by rule from the database's reactions. Any PMIDs belong to those reactions, and may not test the pair.

ABCD3 catalyses a step that follows the step catalysed by SLC27A2 [PMID 11356164, 11591435].
ABCD3 catalyses a step that precedes the step catalysed by ACAA1 [PMID 1679347, 7487879, 8188243, 11356164, 11591435, 12814641 and 1 more]; ACOT2 [PMID 10944470, 11356164]; ACOX3 [PMID 1679347, 7487879, 8188243, 11356164, 11591435, 12814641 and 1 more]; EHHADH [PMID 1679347, 7487879, 8188243, 11356164, 11591435, 12814641 and 1 more]; HSD17B4 [PMID 1679347, 7487879, 8188243, 11356164, 11591435, 12814641 and 1 more]; PHYH [PMID 8954107, 9326940, 11356164].
ABCD3 controls transport of the chemical phytanoyl-CoA(4-) [PMID 11356164]; pristanoyl-CoA [PMID 11356164].